Organism: Homo sapiens

Receptors in cell-cell communication lists:
1. ENG (Endoglin): listed by Cellinker (via LIANA)

Ligand: FAM126B